MNXR154647: Aminopeptidase

Reaction: Ala-Gln + H2O = L-alanine + L-glutamine
Not balanced or not checked.
Compounds:
- Ala-Gln (MNXM1092537; biggM:ala_gln)
- H2O (WATER; mnx:WATER), H2O, charge 0, SMILES [H]O[H]
- L-alanine (MNXM1105732; chebi:57972), C3H7NO2, charge 0, SMILES C[C@H]([NH3+])C(=O)[O-]
- L-glutamine (MNXM37; chebi:58359), C5H10N2O3, charge 0, SMILES NC(=O)CC[C@H]([NH3+])C(=O)[O-]

The same reaction in each source database:
- BiGG AMPEP12 (Aminopeptidase): L-Alanine + L-Glutamine = H2O H2O + Ala-Gln
